Organism: Homo sapiens
Source: CollecTRI2
Regulator class: DNA-binding transcription factor
Content: signed links from curated resources and from text mining of abstracts (ExTRI2); counts in brackets are statements of an increase or a decrease

Activated targets (24):
- IHH (Indian hedgehog signaling molecule): ExTRI2 (3 up, 0 down); PMID 23652029, 24188826, 29282851
- CCND1 (cyclin D1): ExTRI2 (4 up, 0 down); PMID 33044755, 31306481
- STAT3 (signal transducer and activator of transcription 3): ExTRI2 (3 up, 1 down); PMID 25070049, 32972752
- MYC (MYC proto-oncogene, bHLH transcription factor): ExTRI2; PMID 25070049
- SOX9 (SRY-box transcription factor 9): ExTRI2; PMID 27890611
- AKT1 (AKT serine/threonine kinase 1): ExTRI2 (7 up, 1 down); PMID 32473242, 32972752, 30692626, 37214894, 37556795, 35395812, 31050579, 30692625 and 1 more
- STAT1 (signal transducer and activator of transcription 1): ExTRI2 (2 up, 0 down); PMID 31306481
- UTF1 (undifferentiated embryonic cell transcription factor 1): ExTRI2; PMID 30446626
- BATF3 (basic leucine zipper ATF-like transcription factor 3): ExTRI2; PMID 35497876
- CSF1 (colony stimulating factor 1): ExTRI2; PMID 33059737
- ACAN (aggrecan): ExTRI2; PMID 27890611
- IRF7 (interferon regulatory factor 7): ExTRI2; PMID 36580757
- DPPA2 (developmental pluripotency associated 2): ExTRI2; PMID 30446626
- PTK2B (protein tyrosine kinase 2 beta): ExTRI2; PMID 35184652
- CEBPA (CCAAT enhancer binding protein alpha): ExTRI2 (2 up, 1 down); PMID 33971063, 20656681, 29272473
- MAPK1 (mitogen-activated protein kinase 1): ExTRI2 (2 up, 0 down); PMID 27511731
- BCL2L1 (BCL2 like 1): ExTRI2; PMID 24763053
- CBX7 (chromobox 7): ExTRI2; PMID 30759399
- TP53BP2 (tumor protein p53 binding protein 2): ExTRI2; PMID 17066076, 16682412
- CTNNB1 (catenin beta 1): ExTRI2 (3 up, 1 down); PMID 32972752, 37169209
- MMP9 (matrix metallopeptidase 9): ExTRI2 (3 up, 0 down); PMID 33044755
- SNAI1 (snail family transcriptional repressor 1): ExTRI2 (4 up, 2 down); PMID 34801472, 29233829, 30483750, 36811655, 33223751
- TWIST1 (twist family bHLH transcription factor 1): ExTRI2; PMID 25070049
- CDH2 (cadherin 2): ExTRI2 (2 up, 0 down); PMID 36811655

Repressed targets (55):
- ANXA2 (annexin A2): ExTRI2; PMID 25477335
- APAF1 (apoptotic peptidase activating factor 1): ExTRI2; PMID 24763053
- AR (androgen receptor): ExTRI2 (1 up, 2 down); PMID 25183519, 34094655
- BAX (BCL2 associated X, apoptosis regulator): ExTRI2; PMID 29158805, 28890329
- CASP3 (caspase 3): ExTRI2; PMID 24763053
- CASP9 (caspase 9): ExTRI2 (0 up, 2 down); PMID 24763053
- CBR1 (carbonyl reductase 1): ExTRI2 (0 up, 3 down); PMID 36316108
- CCNA2 (cyclin A2): ExTRI2; PMID 37369845
- CD274 (CD274 molecule): ExTRI2 (1 up, 2 down); PMID 36524435, 34848497, 35497876
- CDH1 (cadherin 1): ExTRI2 (3 up, 6 down); PMID 32972752, 37739210, 22022377, 34801472
- CDKN1A (cyclin dependent kinase inhibitor 1A): ExTRI2 (0 up, 2 down); PMID 32393761
- CDX2 (caudal type homeobox 2): ExTRI2 (1 up, 5 down); PMID 19884257, 20014010, 19811652
- COX4I2 (cytochrome c oxidase subunit 4I2): ExTRI2; PMID 24763053
- CXCL13 (C-X-C motif chemokine ligand 13): ExTRI2; PMID 34762123
- DOCK1 (dedicator of cytokinesis 1): ExTRI2; PMID 33054052
- FCGR2B (Fc gamma receptor IIb): ExTRI2 (0 up, 3 down); PMID 25569264, 27511731
- FOSB (FosB proto-oncogene, AP-1 transcription factor subunit): ExTRI2 (3 up, 3 down); PMID 26949019, 35497876, 29108991, 31735020
- FOXA2 (forkhead box A2): ExTRI2; PMID 35546351
- FOXM1 (forkhead box M1): ExTRI2; PMID 34825915
- GAS6 (growth arrest specific 6): ExTRI2; PMID 33971063
- GRIN2B (glutamate ionotropic receptor NMDA type subunit 2B): ExTRI2; PMID 20505083, 25467983
- HOXA9 (homeobox A9): ExTRI2 (0 up, 4 down); PMID 33054052, 29774127
- HTR3A (5-hydroxytryptamine receptor 3A): ExTRI2 (1 up, 1 down); PMID 36335068
- ID2 (inhibitor of DNA binding 2): ExTRI2; PMID 21921037
- IL17A (interleukin 17A): ExTRI2; PMID 36524435, 27317259
- IL1RAPL1 (interleukin 1 receptor accessory protein like 1): ExTRI2 (0 up, 2 down); PMID 30103804
- IL2 (interleukin 2): ExTRI2; PMID 21862595, 36524435
- IL6 (interleukin 6): ExTRI2 (0 up, 3 down); PMID 27349785
- MACROD2 (mono-ADP ribosylhydrolase 2): ExTRI2 (0 up, 2 down); PMID 36010655
- MAGT1 (magnesium transporter 1): ExTRI2; PMID 25228647
- MARCKS (myristoylated alanine rich protein kinase C substrate): ExTRI2; PMID 36811655
- MEIS1 (Meis homeobox 1): ExTRI2 (0 up, 3 down); PMID 33054052, 29774127
- MIR381 (microRNA 381): ExTRI2; PMID 35184652
- MMP13 (matrix metallopeptidase 13): ExTRI2 (1 up, 1 down); PMID 27890611, 24056368
- MYOD1 (myogenic differentiation 1): ExTRI2 (3 up, 1 down); PMID 25715926
- NANOG (Nanog homeobox): ExTRI2; PMID 31914391
- OTX2 (orthodenticle homeobox 2): ExTRI2 (1 up, 1 down); PMID 37074626, 30446626
- PPARA (peroxisome proliferator activated receptor alpha): ExTRI2; PMID 17656564
- PPARG (peroxisome proliferator activated receptor gamma): ExTRI2 (2 up, 3 down); PMID 29272473, 23316218, 33971063, 19581903
- PTGS2 (prostaglandin-endoperoxide synthase 2): ExTRI2 (0 up, 2 down); PMID 23539621
- PTH1R (parathyroid hormone 1 receptor): ExTRI2 (0 up, 3 down); PMID 34521010
- RIPK3 (receptor interacting serine/threonine kinase 3): ExTRI2 (0 up, 2 down); PMID 36882393
- RUNX3 (RUNX family transcription factor 3): ExTRI2; PMID 35864175
- SEMA6A (semaphorin 6A): ExTRI2; PMID 31511512
- SIX1 (SIX homeobox 1): ExTRI2; PMID 33054052
- SLC17A7 (solute carrier family 17 member 7): ExTRI2 (0 up, 2 down); PMID 36811655
- SNRPN (small nuclear ribonucleoprotein polypeptide N): ExTRI2; PMID 30904443
- SOX11 (SRY-box transcription factor 11): ExTRI2; PMID 35301318
- SP7 (Sp7 transcription factor): ExTRI2; PMID 28784721
- TP53 (tumor protein p53): ExTRI2 (1 up, 7 down); PMID 32360551, 29158805, 37369845, 24763053, 25404354, 30054425, 34094655
- TRAF3IP2 (TRAF3 interacting protein 2): ExTRI2; PMID 35897085
- TRIL (TLR4 interactor with leucine rich repeats): ExTRI2; PMID 33971063
- TRIM28 (tripartite motif containing 28): ExTRI2; PMID 16954381
- VIM (vimentin): ExTRI2 (1 up, 1 down); PMID 36811655, 34153682
- ZNF420 (zinc finger protein 420): ExTRI2; PMID 25961932

Targets with no sign in the literature, given a positive sign by the database's default rules (24):
- NOBOX (NOBOX oogenesis homeobox): ExTRI2; PMID 24763053
- TIAM1 (TIAM Rac1 associated GEF 1): ExTRI2; PMID 29739365
- C5AR1 (complement C5a receptor 1): ExTRI2; PMID 36192575
- FOXN1 (forkhead box N1): ExTRI2; PMID 24763053
- NOTCH1 (notch receptor 1): ExTRI2; PMID 22110129
- RASSF1 (Ras association domain family member 1): ExTRI2; PMID 16682412
- TNF (tumor necrosis factor): ExTRI2; PMID 22995936
- E2F1 (E2F transcription factor 1): ExTRI2; PMID 33133132
- NOX4 (NADPH oxidase 4): ExTRI2; PMID 33133132
- THBS1 (thrombospondin 1): ExTRI2; PMID 31131878
- POU5F1 (POU class 5 homeobox 1): ExTRI2; PMID 37020498
- BBC3 (BCL2 binding component 3): ExTRI2; PMID 28890329
- ATF7IP2 (activating transcription factor 7 interacting protein 2): ExTRI2; PMID 37873266
- BCL2L11 (BCL2 like 11): ExTRI2; PMID 28890329
- SOD1 (superoxide dismutase 1): ExTRI2; PMID 32391354
- FOXO1 (forkhead box O1): ExTRI2; PMID 28890329
- ING2 (inhibitor of growth family member 2): ExTRI2; PMID 21124070
- SMAD7 (SMAD family member 7): ExTRI2; PMID 30545440
- IFNB1 (interferon beta 1): ExTRI2; PMID 36681180
- CD1A (CD1a molecule): ExTRI2; PMID 26755820
- SERPINE1 (serpin family E member 1): ExTRI2; PMID 27798683
- ERVW-1 (endogenous retrovirus group W member 1, envelope): ExTRI2; PMID 24478419
- DAZL (deleted in azoospermia like): ExTRI2; PMID 24763053
- ZNF763 (zinc finger protein 763): ExTRI2; PMID 27029610

Regulator: SETDB1 (SET domain bifurcated histone lysine methyltransferase 1)
